Ortholog: acetoin utilization transport system permease protein
KEGG ortholog K16918
Symbol: ytrF

## Pathways
* ABC transporters (map02010)

## Functional classification
* KEGG Orthology (KO) > Brite Hierarchies > Protein families: signaling and cellular processes > Transporters
* Transporters > ABC transporters, prokaryotic type > ABC-2 type and other transporters > Acetoin utilization transporter

## Genes in model organisms
* Bacillus subtilis subsp. subtilis 168: ytrF

## Cross-references
* COG: COG0577
* TC: 3.A.1.122

## References
* Yoshida KI et al. An operon for a putative ATP-binding cassette transport system involved in acetoin utilization of Bacillus subtilis. J Bacteriol 182:5454-61 (2000) doi:10.1128/JB.182.19.5454-5461.2000
